Pathway figure: Diverse Roles of TgMIC1/4/6 in the Toxoplasma Infection
Paper: Diverse Roles of TgMIC1/4/6 in the Toxoplasma Infection. Jinjin Zhu, et al. Front Microbiol. 2021;12:666506. PMC8247436, F4
Possible Homo sapiens genes, matched automatically to the figure's text: CD40, MICA, MYD88

Caption: TgMIC1/4/6 activates host immunity and immune evasion. (A) TgMIC6 secreted by T. gondii can bind to EGFR on the cell surface, activate the PI3K/AKT signaling pathway, prevent the initiation of phagophore and impair the ability of CD154 to induce LC3 accumulation around the parasite. (B) TgMIC1 and TgMIC4 can interact with TLR2 and TLR4, triggering the Myd88-dependent NF-κB pathway to induce the production of IL-12 and TNF-α.
